Organism: Mus musculus
Source: PhosphoSitePlus regulatory sites

Modified sites with a known effect (1):
- S355 phosphorylation: APLSRPAsGRRDPPA | function: molecular association, regulation | protein binding: G-alpha(q) (induced); G-alpha i2 (induced) | PMID 11443126

Protein: Ptgir (prostaglandin I receptor (IP))
Protein type: GPCR, family 1; Membrane protein, integral; Membrane protein, multi-pass; Receptor, GPCR
UniProt: P43252
